Kinetic measurements of one enzymatic reaction
Bacillus subtilis: subtilisin (EC 3.4.21.62).
  forward direction; rate law Michaelis-Menten; pH 8.5, 25 °C; kcat/Km(Benzyloxycarbonyl-Ala-Ala-Phe-p-nitroanilide) 9.43e+05 M^-1 s^-1, kcat 19.3 s^-1, Km(Benzyloxycarbonyl-Ala-Ala-Phe-p-nitroanilide) 2.04e-05 M

Reaction: H2O + Benzyloxycarbonyl-Ala-Ala-Phe-p-nitroanilide <-> 4-Nitroaniline + Benzyloxycarbonyl-Ala-Ala-Phe (SABIO-RK)
MetaNetX Reaction: MNXR132265